EPT1 (SGD:S000001165)
Organism: Saccharomyces cerevisiae S288C
Type: Gene Ontology causal activity model

Annotated activities:
- EPT1 has diacylglycerol cholinephosphotransferase activity [PMID 2848840]
- EPT1 has ethanolaminephosphotransferase activity [PMID 2848840]
- EPT1 acts in phosphatidylcholine biosynthetic process [PMID 2848840]
- EPT1 acts in phosphatidylethanolamine biosynthetic process [PMID 2848840]
Other statements:
- EPT1 (located in Golgi apparatus) [PMID 14562095]
- EPT1 (located in endoplasmic reticulum) [PMID 26928762]